Organism: Pseudomonas putida (strain GB-1)

Sub-pathway: 5-aminolevulinate from L-glutamyl-tRNA(Glu)
Step 1 of 2: Glutamyl-tRNA reductase, gene hemA (PputGB1_0773), UniProt B0KNE3, EC 1.2.1.70
  (S)-4-amino-5-oxopentanoate + tRNA(Glu) + NADP(+) = L-glutamyl-tRNA(Glu) + NADPH + H(+) [RHEA:12344]
  Evidence for the pathway: by sequence model
Step 2 of 2: Glutamate-1-semialdehyde 2,1-aminomutase, gene hemL (PputGB1_4838), UniProt B0KJV9, EC 5.4.3.8
  (S)-4-amino-5-oxopentanoate = 5-aminolevulinate [RHEA:14265]
  Cofactors: pyridoxal 5'-phosphate
  Location: Cytoplasm
  Evidence for the pathway: by sequence model

Sub-pathway: coproporphyrinogen-III from 5-aminolevulinate
Step 2 of 4: Porphobilinogen deaminase, gene hemC (PputGB1_0211), UniProt B0KH05, EC 2.5.1.61
  4 porphobilinogen + H2O = hydroxymethylbilane + 4 NH4(+) [RHEA:13185]
  Cofactors: dipyrromethane
  Evidence for the pathway: by sequence model
Step 4 of 4: Uroporphyrinogen decarboxylase, gene hemE (PputGB1_5124), UniProt B0KN28, EC 4.1.1.37
  uroporphyrinogen III + 4 H(+) = coproporphyrinogen III + 4 CO2 [RHEA:19865]
  Location: Cytoplasm
  Evidence for the pathway: by sequence model

Sub-pathway: protoporphyrinogen-IX from coproporphyrinogen-III (O2 route)
Step 1 of 1: Oxygen-dependent coproporphyrinogen-III oxidase, gene hemF (PputGB1_0089), UniProt B0KF35, EC 1.3.3.3
  coproporphyrinogen III + O2 + 2 H(+) = protoporphyrinogen IX + 2 CO2 + 2 H2O [RHEA:18257]
  Cofactors: a divalent metal cation
  Location: Cytoplasm
  Function: Involved in the heme biosynthesis. Catalyzes the aerobic oxidative decarboxylation of propionate groups of rings A and B of coproporphyrinogen-III to yield the vinyl groups in protoporphyrinogen-IX.
  Evidence for the pathway: by sequence model

Pathway: protoporphyrin-IX biosynthesis (porphyrin-containing compound metabolism) in Pseudomonas putida (strain GB-1).
